A biochemical reaction

Equation:
D-Glucono-1,5-lactone 6-phosphate + H2O <=> 6-Phospho-D-gluconate

Compounds:
- H2O (C00001, H2O)
- 6-Phospho-D-gluconate (C00345, C6H13O10P)
- D-Glucono-1,5-lactone 6-phosphate (C01236, C6H11O9P)

Substrate-product pairs:
- 6-Phospho-D-gluconate / D-Glucono-1,5-lactone 6-phosphate (RC00537)

Pathways:
- Pentose phosphate pathway (map00030)
- Metabolic pathways (map01100)
- Biosynthesis of secondary metabolites (map01110)
- Microbial metabolism in diverse environments (map01120)
- Carbon metabolism (map01200)

Modules:
- Pentose phosphate pathway (Pentose phosphate cycle) (M00004)
- Pentose phosphate pathway, oxidative phase, glucose-6P => ribulose-5P (M00006)
- Entner-Doudoroff pathway, glucose-6P => glyceraldehyde-3P + pyruvate (M00008)

This reaction is 6-phospho-D-glucono-1,5-lactone lactonohydrolase.
KEGG reaction R02035

Enzymes:
- 6-phosphogluconolactonase (EC 3.1.1.31)

Orthologs:
- 6-phosphogluconolactonase (PGLS, pgl, K01057): human PGLS; budding yeast SOL2, SOL4, SOL3, SOL1; Arabidopsis PGL1, PGL2, EMB2024, PGL4, PGL5
- 6-phosphogluconolactonase (pgl, K07404): E. coli pgl
- hexose-6-phosphate dehydrogenase (H6PD, K13937): human H6PD

Cross-references:
- RHEA: 12559
